ADP-L-glycero-beta-D-manno-heptose biosynthesis in Shewanella baltica (strain OS155 / ATCC BAA-1091)

Class: Nucleotide-sugar biosynthesis

Sub-pathway: ADP-L-glycero-beta-D-manno-heptose from D-glycero-beta-D-manno-heptose 7-phosphate
Step 1 of 4: Bifunctional protein HldE, gene hldE (Sbal_3423), UniProt A3D837, EC 2.7.1.167, 2.7.7.70
  D-glycero-beta-D-manno-heptose 7-phosphate + ATP = D-glycero-beta-D-manno-heptose 1,7-bisphosphate + ADP + H(+) [RHEA:27473]
  D-glycero-beta-D-manno-heptose 1-phosphate + ATP + H(+) = ADP-D-glycero-beta-D-manno-heptose + diphosphate [RHEA:27465]
  Evidence for the pathway: by sequence model
Step 3 of 4: Bifunctional protein HldE, gene hldE (Sbal_3423), UniProt A3D837, EC 2.7.1.167, 2.7.7.70
  D-glycero-beta-D-manno-heptose 7-phosphate + ATP = D-glycero-beta-D-manno-heptose 1,7-bisphosphate + ADP + H(+) [RHEA:27473]
  D-glycero-beta-D-manno-heptose 1-phosphate + ATP + H(+) = ADP-D-glycero-beta-D-manno-heptose + diphosphate [RHEA:27465]
  Evidence for the pathway: by sequence model
